Phosphorylase kinase (PHK) family
Class: enzyme

Members:
phosphorylase kinase catalytic subunit gamma 1: PHKG1 (phosphorylase kinase catalytic subunit gamma 1)
phosphorylase kinase catalytic subunit gamma 2: PHKG2 (phosphorylase kinase catalytic subunit gamma 2)